# COG tethering complex
Organism: Homo sapiens
Complex Portal accession: CPX-6199
Also called: COG complex; Conserved Oligomeric Golgi tethering complex; Conserved Oligomeric Golgi complex; CATCHR family complex
Assembly: Heterooctamer

Peripheral membrane oligomeric protein complex which acts as a retrograde vesicle tethering factor in intra-Golgi protein trafficking, bringing cargo vesicles in close proximity to their target compartment. May play a role in protein glycosylation by directly or indirectly effecting transport, retention, or retrieval to appropriate cisternae of resident Golgi glycosylation enzymes. Mutations in its subunits might result in type-II Congenital Disorders of Glycosylation.

Gene Ontology: Golgi transport complex (GO:0017119); Golgi organization (GO:0007030); extrinsic component of Golgi membrane (GO:0090498); retrograde transport, vesicle recycling within Golgi (GO:0000301)

Components:
- COG7 (Conserved oligomeric Golgi complex subunit 7, UniProt P83436), 1 copy
- COG2 (Conserved oligomeric Golgi complex subunit 2, UniProt Q14746), 1 copy
- COG1 (Conserved oligomeric Golgi complex subunit 1, UniProt Q8WTW3), 1 copy
- COG3 (Conserved oligomeric Golgi complex subunit 3, UniProt Q96JB2), 1 copy
- COG8 (Conserved oligomeric Golgi complex subunit 8, UniProt Q96MW5), 1 copy
- COG4 (Conserved oligomeric Golgi complex subunit 4, UniProt Q9H9E3), 1 copy
- COG5 (Conserved oligomeric Golgi complex subunit 5, UniProt Q9UP83), 1 copy
- COG6 (Conserved oligomeric Golgi complex subunit 6, UniProt Q9Y2V7), 1 copy

Disease: Congenital disorder of glycosylation type II [EFO:0005546]: A congenital disorder of glycosylation that involves malfunctioning trimming/processing of the protein-bound oligosaccharide chain.
Reactome: R-HSA-6808819
Evidence: biological system reconstruction evidence based on inference from background scientific knowledge used in manual assertion (ECO:0005547)
References: PMID 27066481, PMID 31381138